ModelSEED model template for Gram-positive bacteria, version 7. Each reaction is followed by the functional roles that bring it into a model.

H2O + Phosphoenolpyruvate + D-Arabinose5-phosphate => Phosphate + 3-Deoxy-D-manno-octulosonate8-phosphate (rxn02331; conditional)
  requires: 2-Keto-3-deoxy-D-manno-octulosonate-8-phosphate synthase (EC 2.5.1.55)
H2O + 3-Deoxy-D-manno-octulosonate8-phosphate => Phosphate + KDO (rxn02404; conditional)
  requires: 3-deoxy-D-manno-octulosonate 8-phosphate phosphatase (EC 3.1.3.45)
CTP + KDO => PPi + H+ + CMP-KDO (rxn02405; conditional)
  requires: 3-deoxy-manno-octulosonate cytidylyltransferase (EC 2.7.7.38)
CMP-KDO + Lipid IV(A) <=> CMP + H+ + KDO-lipid IV(A) (rxn03182; conditional)
  requires: Lipid IVA 3-deoxy-D-manno-octulosonic acid transferase (EC 2.4.99.12) [often with (EC 2.4.99.13) also] OR 3-deoxy-D-manno-octulosonic acid transferase (EC 2.4.99.12)(EC 2.4.99.13) OR 3-deoxy-D-manno-octulosonic acid transferase (EC 2.4.99.12)
CMP-KDO + KDO-lipid IV(A) <=> CMP + H+ + kdo2-lipid iva (rxn03439; conditional)
  requires: Lipid IVA 3-deoxy-D-manno-octulosonic acid transferase (EC 2.4.99.12) [often with (EC 2.4.99.13) also] OR 3-deoxy-D-manno-octulosonic acid transferase (EC 2.4.99.12)(EC 2.4.99.13) OR 3-deoxy-D-manno-octulosonic acid transferase (EC 2.4.99.12)
H2O + UDP-2,3-bis(3-hydroxytetradecanoyl)glucosamine => 2 H+ + UMP + Lipid X (rxn03130; conditional)
  requires: UDP-2,3-diacylglucosamine diphosphatase (EC 3.6.1.54) OR UDP-2,3-diacylglucosamine pyrophosphatase
UDP-2,3-bis(3-hydroxytetradecanoyl)glucosamine + Lipid X <=> UDP + Lipid A disaccharide (rxn03159; conditional)
  requires: Lipid-A-disaccharide synthase (EC 2.4.1.182)
ATP + Lipid A disaccharide => ADP + H+ + Lipid IV(A) (rxn03181; conditional)
  requires: Tetraacyldisaccharide 4'-kinase (EC 2.7.1.130)
Sedoheptulose7-phosphate <=> D-Glycero-D-manno-heptose7-phosphate (rxn03917; conditional)
  requires: D-sedoheptulose 7-phosphate isomerase (EC 5.3.1.28)
ATP + D-Glycero-D-manno-heptose7-phosphate => ADP + H+ + D-Glycero-D-manno-heptose1-7-bisphosphate (rxn03918; conditional)
  requires: D-glycero-beta-D-manno-heptose 7-phosphate kinase OR D-glycero-beta-D-manno-heptose 1-phosphate adenylyltransferase (EC 2.7.7.70) / D-glycero-beta-D-manno-heptose-7-phosphate kinase (EC 2.7.1.167) OR D-glycero-beta-D-manno-heptose 1-phosphate adenylyltransferase (EC 2.7.7.70) OR D-glycero-beta-D-manno-heptose-7-phosphate kinase (EC 2.7.1.167)
H2O + D-Glycero-D-manno-heptose1-7-bisphosphate => Phosphate + D-Glycero-D-manno-heptose1-phosphate (rxn03919; conditional)
  requires: D-glycero-D-manno-heptose 1,7-bisphosphate phosphatase (EC 3.1.1.-) OR D-glycero-beta-D-manno-heptose 1,7-bisphosphate 7-phosphatase (EC 3.1.3.82) OR D-glycero-alpha-D-manno-heptose 1,7-bisphosphate 7-phosphatase (EC 3.1.3.83)
ATP + D-Glycero-D-manno-heptose1-phosphate => PPi + ADP-D-glycero-D-manno-heptose (rxn03916; conditional)
  requires: D-glycero-beta-D-manno-heptose 7-phosphate kinase OR D-glycero-beta-D-manno-heptose 1-phosphate adenylyltransferase (EC 2.7.7.70) / D-glycero-beta-D-manno-heptose-7-phosphate kinase (EC 2.7.1.167) OR D-glycero-beta-D-manno-heptose 1-phosphate adenylyltransferase (EC 2.7.7.70) OR D-glycero-beta-D-manno-heptose-7-phosphate kinase (EC 2.7.1.167)
ADP-D-glycero-D-manno-heptose <=> ADP-L-glycero-D-manno-heptose (rxn03511; conditional)
  requires: ADP-L-glycero-D-manno-heptose-6-epimerase (EC 5.1.3.20)
UDP-3-O-(beta-hydroxymyristoyl)-D-glucosamine + HMA => UDP-2,3-bis(3-hydroxytetradecanoyl)glucosamine + ACP (rxn06723; conditional)
  requires: UDP-3-O-[3-hydroxymyristoyl] glucosamine N-acyltransferase (EC 2.3.1.191)
UDP-N-acetylglucosamine + H+ + HMA => UDP-3-O-(beta-hydroxymyristoyl)-N-acetylglucosamine + ACP (rxn06729; conditional)
  requires: Acyl carrier protein AND Acyl-[acyl-carrier-protein]--UDP-N-acetylglucosamine O-acyltransferase (EC 2.3.1.129)
H2O + UDP-3-O-(beta-hydroxymyristoyl)-N-acetylglucosamine <=> Acetate + UDP-3-O-(beta-hydroxymyristoyl)-D-glucosamine (rxn03146; conditional)
  requires: UDP-3-O-[3-hydroxymyristoyl] N-acetylglucosamine deacetylase (EC 3.5.1.108)
Lauroyl-KDO2-lipid IV(A) + Myristoyl-ACP => kdo2-lipid a + ACP (rxn06848; conditional)
  requires: Lipid A biosynthesis myristoyltransferase (EC 2.3.1.243)
kdo2-lipid iva + Dodecanoyl-ACP => Lauroyl-KDO2-lipid IV(A) + ACP (rxn06865; conditional)
  requires: Lipid A biosynthesis lauroyl acyltransferase (EC 2.3.1.-) OR Lipid A biosynthesis lauroyl acyltransferase (EC 2.3.1.241)
Sedoheptulose7-phosphate <=> D-glycero-alpha-D-manno-Heptose 7-phosphate (rxn16611; conditional)
  requires: D-sedoheptulose 7-phosphate isomerase (EC 5.3.1.28)
ATP + D-glycero-alpha-D-manno-Heptose 7-phosphate <=> ADP + H+ + D-glycero-alpha-D-manno-Heptose 1,7-bisphosphate (rxn16612; conditional)
  requires: D-glycero-alpha-D-manno-heptose-7-phosphate kinase (EC 2.7.1.168)
GTP + D-glycero-alpha-D-manno-Heptose 1-phosphate <=> PPi + GDP-D-glycero-alpha-D-manno-heptose (rxn16614; conditional)
  requires: D-glycero-alpha-D-manno-heptose 1-phosphate guanylyltransferase (EC 2.7.7.71)
ATP + KDO-lipid IV(A) <=> ADP + H+ + 4-O-Phospho-alpha-Kdo-(2->6)-lipid IVA (rxn16609; conditional)
  requires: 3-deoxy-D-manno-octulosonic acid kinase (EC 2.7.1.166)

Name of this pathway: Lipopolysaccharide biosynthesis